Organisms with evidence: Escherichia coli K-12 substr. MG1655
Source: MetaCyc
The source copy stores no step order; order and directions below are inferred from shared metabolites.

Reactions in order:
1. ammonium + fumarate <=> L-aspartate (EC 4.3.1.1)
   enzyme: aspartate ammonia-lyase [Escherichia coli], encoded by aspA (b4139); cofactors: Mg2+; activated by D-aspartate, L-aspartate, 2-methylaspartate; inhibited by S-2,3-dicarboxyaziridine, 2-amino-3-phosphonopropanoate (competitive), p-hydroxymercuribenzoate, diethylpyrocarbonate, O-phospho-D-serine (competitive), (R)-malate (competitive), 5,5'-dithio-bis-2-nitrobenzoate, diphosphate, citrate, EDTA, propan-1-ol; located in cytosol
2. ATP + L-aspartate + ammonium => diphosphate + AMP + L-asparagine + H+ (EC 6.3.1.1)
   enzyme: asparagine synthetase [Escherichia coli], encoded by asnA (b3744); cofactors: Mg2+; inhibited by AMP (competitive), ammonia (competitive), L-asparagine (competitive); located in cytosol
   enzyme: L-aspartate:ammonia ligase (AMP-forming) [Escherichia coli], encoded by asnB (b0674); cofactors: Mg2+; located in cytosol
   follows step 3
3. L-asparagine + H2O => L-aspartate + ammonium (EC 3.5.1.38, 3.5.1.1)
   enzyme: L-asparaginase, gene not recorded (protein isoaspartyl peptidase/L-asparaginase alpha chain + isoaspartyl peptidase/L-asparaginase beta chain)
   enzyme: L-asparaginase [Homo sapiens], encoded by ASPG (Q86U10), ASRGL1
   enzyme: L-asparaginase, gene not recorded (protein L-asparaginase subunit); inhibited by D-asparagine (competitive), L-aspartate (competitive)
   enzyme: L-asparaginase, gene not recorded (protein L-asparaginase subunit); activated by hydrogen cyanide, L-histidine, L-cysteine, glutathione, phosphate, EDTA, iodide; inhibited by Zn2+, Cu2+, D-asparagine, iodoacetamide, Ni2+, Hg2+, p-chloromercuribenzoate, Fe2+
   enzyme: L-asparaginase [Escherichia coli], encoded by ansA (b1767); activated by L-asparagine (allosteric); inhibited by 5-diazo-4-oxo-norvaline (competitive); located in cytosol
   enzyme: asparaginase, gene not recorded; cofactors: K+; activated by Na+, Rb+; inhibited by bromide, ammonia, L-aspartate, Hg2+
   enzyme: asparaginase, gene not recorded (protein α cleavage product of IaaA + β cleavage product of IaaA)
   enzyme: L-asparaginase [Pectobacterium carotovorum], encoded by ansB1 (Q6Q4F4)
   enzyme: asparaginase [Escherichia coli], encoded by ansB (b2957); inhibited by L-aspartate (competitive); located in periplasm (sensu Gram-negative Bacteria)
   enzyme: L-asparaginase [Escherichia coli], encoded by iaaA
4. L-aspartate + 2-oxoglutarate <=> oxaloacetate + L-glutamate (EC 2.6.1.1)
   enzyme: aspartate aminotransferase [Pseudoalteromonas haloplanktis], encoded by aspC (Q3IED5)
   enzyme: aspartate transaminase [Rattus norvegicus], encoded by Got1 (P13221)
   enzyme: aspartate aminotransferase [Sus scrofa], encoded by GOT1 (P00503); cofactors: pyridoxal 5'-phosphate; inhibited by glutarate, maleate, succinate, adipate; located in cytosol
   enzyme: aspartate transaminase [Panicum miliaceum], encoded by AAT3 (Q43305); located in mitochondrion
   enzyme: aspartate aminotransferase [Methanocaldococcus jannaschii], encoded by serC (MJ0959)
   enzyme: aspartate aminotransferase [Saccharomyces cerevisiae], encoded by AAT2 (YLR027C); cofactors: pyridoxal 5'-phosphate
   enzyme: aspartate aminotransferase [Homo sapiens], encoded by GOT1 (P17174); located in cytosol
   enzyme: aspartate aminotransferase [Sulfolobus solfataricus], encoded by aspB-2 (SSO0897); cofactors: pyridoxal 5'-phosphate; inhibited by sodium tetrahydridoborate
   enzyme: aspartate transaminase [Escherichia coli], encoded by aspC (b0928); cofactors: pyridoxal 5'-phosphate; inhibited by (S)-4-amino-4,5-dihydro-2-thiophenecarboxylate, maleate (competitive), 2-methylaspartate (allosteric); located in cytosol
   enzyme: aspartate aminotransferase, gene not recorded
   follows step 1

Genes (16): aspA, asnA, asnB, ASPG, ansA, ansB1, ansB, ASRGL1, iaaA, aspC, Got1, GOT1, AAT3, serC, AAT2, aspB-2

The pathway described above is: superpathway of L-aspartate and L-asparagine biosynthesis

Identifier: ASPASN-PWY
Synonyms: Interconversion of L-aspartate and L-asparagine
Pathway class: Amino Acid Biosynthesis
Sub-pathways: L-asparagine biosynthesis II; L-aspartate biosynthesis; L-glutamate degradation II
Expected taxonomic range: Bacteria
References: PMID 2853974, 6088667

Summary:
Aspartate undergoes a number of reactions that are not in any linear order. One reaction converts the TCA intermediate fumarate to aspartate. Another reaction irreversibly converts aspartate to asparagine. A third reaction facilitates reversible interconversion of aspartate and asparargine. In Escherichia coli aspartase participates in at least two metabolic processes: the regeneration of oxaloacetate as amino-acceptor for enabling growth on glutamate, and the formation of fumarate and succinate during anaerobic growth on glucose. [PMID 6088667, 2853974]
